Pathway figure: Divergent reactivities in fluoronation of allylic alcohols: synthesis of Z-fluoroalkenes via carbon–carbon bond cleavage †Electronic supplementary information (ESI) available: Full data for the optimization of reaction conditions, detailed experimental procedures, and full characterization of substrates and products. See DOI: 10.1039/c7sc00483d Click here for additional data file.
Paper: Divergent reactivities in fluoronation of allylic alcohols: synthesis of Z-fluoroalkenes via carbon–carbon bond cleavage †Electronic supplementary information (ESI) available: Full data for the optimization of reaction conditions, detailed experimental procedures, and full characterization of substrates and products. See DOI: 10.1039/c7sc00483d Click here for additional data file.  . Tang-Lin Liu, et al. Chem Sci. 2017 May 1;8(5):3885-3890. PMC5578365, Scheme 6

Caption: . Preliminary mechanistic studies and the proposed reaction pathway.
